Branched-chain-amino-acid aminotransferase, mitochondrial (BAT1, YHR208W, UniProt P38891); also called BCAT, Protein ECA39, Protein TWT1

Organism: Saccharomyces cerevisiae S288C
EC: 2.6.1.42
Location: Mitochondrion matrix
General function: Involved in catalytic activity
Specific function: Catalyzes the first reaction in the catabolism of the essential branched chain amino acids leucine, isoleucine, and valine. Appears to be involved in the regulation of the transition from G1 to S phase in the cell cycle. High copy suppressor of a temperature-sensitive mutation in the ABC transporter, ATM1

Reactions
L-Valine + Oxoglutaric acid => L-Glutamic acid + Alpha-Ketoisovaleric acid
L-Leucine + Oxoglutaric acid => L-Glutamic acid + Ketoleucine
L-Isoleucine + Oxoglutaric acid => L-Glutamic acid + (S)-3-methyl-2-oxovaleric acid
(2S)-2-Isopropyl-3-oxosuccinate + hydron => Ketoleucine + Carbon dioxide
Oxoglutaric acid + L-Isoleucine <=> L-Glutamic acid + (S)-3-methyl-2-oxovaleric acid
L-Leucine + Oxoglutaric acid <=> Ketoleucine + L-Glutamic acid
Oxoglutaric acid + L-Valine => L-Glutamic acid + Alpha-Ketoisovaleric acid

Pathways
Isoleucine degradation (PW002491); Leucine Degradation (PW002490); Pantothenate and CoA biosynthesis (PW002463); Valine Degradation (PW002489); Pantothenate and CoA biosynthesis (ec00770); Valine, leucine and isoleucine biosynthesis (ec00290); Valine, leucine and isoleucine degradation (ec00280)

Metabolites
L-Isoleucine; L-Valine; Oxoglutaric acid; (S)-3-methyl-2-oxovaleric acid; L-Glutamic acid; Alpha-Ketoisovaleric acid; L-Leucine; Ketoleucine; (2S)-2-Isopropyl-3-oxosuccinate; hydron; Carbon dioxide

Gene Ontology
Function: catalytic activity; transferase activity; transferase activity, transferring nitrogenous groups; transaminase activity; branched-chain-amino-acid transaminase activity
Process: metabolic process; cellular metabolic process; cellular amino acid and derivative metabolic process; cellular amino acid metabolic process; branched chain family amino acid metabolic process

References
PMID 8798704, PMID 8091229, PMID 17322287, PMID 8702755, PMID 8934531, PMID 14562106, PMID 18407956